Coenzyme A biosynthesis in Akkermansia muciniphila (strain ATCC BAA-835 / DSM 22959 / JCM 33894 / BCRC 81048 / CCUG 64013 / CIP 107961 / Muc)

Class: Cofactor biosynthesis

Sub-pathway: CoA from (R)-pantothenate
Step 1 of 5: Type III pantothenate kinase, gene coaX (Amuc_0974), UniProt B2UQS1, EC 2.7.1.33
  (R)-pantothenate + ATP = (R)-4'-phosphopantothenate + ADP + H(+) [RHEA:16373]
  Cofactors: NH4(+), K(+)
  Location: Cytoplasm
  Evidence for the pathway: by sequence model
